Candidate Homo sapiens genes, from OCR of the figure and alias matching: PARK7, ACOT7, PHGDH, HERPUD1, G6PD, HMOX1, GLS, GSTM1, GSTM2, GSTP1, ALDH3A1
Candidate Mus musculus genes, from OCR of the figure and alias matching: Park7, Acot7, Phgdh, Herpud1, Hmox1, Gls, Gsta, Gstm1, Gstm2, Gstp1, Aldh3a1

Caption: (A) LEGSKO lens epithelia. (B) BSO-treated LEGSKO lens epithelia. (C) LEGSKO lens fiber cells. (D) BSO-treated LEGSKO lens fiber cells. Arrows indicate activation. Color indicates fold change of gene relative to WT, as indicated by the color bar. Diagram created using Ingenuity Pathway Analysis software (Qiagen, Hilgen, Germany).
Paper: Proteomic Analysis of the Glutathione-Deficient LEGSKO Mouse Lens Reveals Activation of EMT Signaling, Loss of Lens Specific Markers, and Changes in Stress Response Proteins. Jeremy A. Whitson, et al. Free Radic Biol Med. ;113:84-96. PMC5699945, F5
Pathway figure: Proteomic Analysis of the Glutathione-Deficient LEGSKO Mouse Lens Reveals Activation of EMT Signaling, Loss of Lens Specific Markers, and Changes in Stress Response Proteins
